Curated chemical-gene interactions, Comparative Toxicogenomics Database
Organism: Oryzias latipes

Effects on cell and tissue processes:
- [the compound affects the susceptibility to Testosterone] which results in increased positive regulation of intracellular estrogen receptor signaling pathway, in Tissues (PMID 28728110)

Compound: Diclofenac (MeSH D004008)
